A KEGG ortholog group

Reactions catalysed:
* 2 GDP-mannose + Bis(myo-inositol) 1,3'-phosphate <=> 2 GDP + 2-O-(beta-D-Mannosyl-(1->2)-beta-D-mannosyl)-bis(myo-inositol) 1,3'-phosphate (R12338)

Functional classification:
* KEGG Orthology (KO) > Not Included in Pathway or Brite > Unclassified: metabolism > Enzymes with EC numbers
* Enzymes > 2. Transferases > 2.4  Glycosyltransferases > 2.4.1  Hexosyltransferases > 2.4.1.361  this ortholog

The ortholog described above: GDP-mannose:di-myo-inositol-1,3'-phosphate beta-1,2-mannosyltransferase
KEGG ortholog K23395
EC: 2.4.1.361

Cross-references:
* COG: COG0438

References:
* Rodrigues MV et al. A unique beta-1,2-mannosyltransferase of Thermotoga maritima that uses di-myo-inositol phosphate as the mannosyl acceptor. J Bacteriol 191:6105-15 (2009) doi:10.1128/JB.00598-09
